RPS29: pathway-derived functional interactions
Reactome functional interaction network. Organism: Homo sapiens.

RPS29 acts on [catalysis, same complex, shared input] EEF1A1, EIF2S1, EIF2S2, EIF2S3.
RPS29 acts on and is acted on by [catalysis, same complex, shared input] FAU, RPL10, RPL10A, RPL11, RPL12, RPL13, RPL13A, RPL14, RPL15, RPL17, RPL18, RPL18A, RPL19, RPL21, RPL22, RPL23, RPL23A, RPL24, RPL26, RPL27, RPL27A, RPL28, RPL29, RPL3, RPL30, RPL31, RPL32, RPL34, RPL35, RPL35A, RPL36, RPL36A, RPL37, RPL37A, RPL38, RPL39, RPL4, RPL41, RPL5, RPL6, RPL7, RPL7A, RPL8, RPL9, RPLP0, RPLP1, RPLP2, RPS10, RPS11, RPS12, RPS13, RPS14, RPS15, RPS15A, RPS16, RPS17, RPS18, RPS19, RPS2, RPS20, RPS21, RPS23, RPS24, RPS25, RPS26, RPS27, RPS27A, RPS28, RPS3, RPS3A, RPS4X, RPS4Y1, RPS5, RPS6, RPS7, RPS8, RPS9, RPSA, UBA52.
RPS29 is acted on by [activation, same complex, shared input] CSNK1D, CSNK1E.
RPS29 is acted on by [activation, shared input] EIF5.
RPS29 is acted on by [activation] BUD23, DNAJC3, GRSF1.
RPS29 is acted on by [catalysis, same complex, shared input] NOB1, SECISBP2.
RPS29 is acted on by [catalysis] SEC11A, SEC11C, SPCS1, SPCS2, SPCS3.
RPS29 is functionally linked, without direction, to [same complex, shared input] CASC3, DDOST, EEFSEC, EIF1AX, EIF3A, EIF3B, EIF3C, EIF3D, EIF3E, EIF3F, EIF3G, EIF3H, EIF3I, EIF3J, EIF3K, EIF3L, EIF3M, EIF4A1, EIF4A2, EIF4A3, EIF4B, EIF4E, EIF4G1, EIF4H, EIF5B, ETF1, GSPT1, GSPT2, IMPACT, MAGOH, MAGOHB, NCBP1, NCBP2, PABPC1, PPP2CA, PPP2R1A, PPP2R2A, RBM8A, RNPS1, RPN1, RPN2, SEC61B, SEC61G, SMG1, SMG5, SMG6, SMG7, SMG8, SMG9, SRP14, SRP19, SRP54, SRP68, SRP72, SRP9, SRPRA, SRPRB, SSR1, SSR2, SSR3, SSR4, TRAM1, UPF1, UPF2, UPF3A, UPF3B.
RPS29 is functionally linked, without direction, to [same complex] BYSL, EIF2AK4, GCN1, LTV1, PNO1, RIOK1, RIOK2, RPP14, RPP21, RPP25, RPP30, RPP38, RPP40, TSR1.
RPS29 is functionally linked, without direction, to [shared input] DCP1A, EEF2, PNRC2, RIOK3.